Ligand: [3H]DPDPE
Type: peptide

Targets:
1. δ receptor [OPRD1] (agonist, full agonist; pKd 8.9; human; PMID 2986120)
2. OATP1A2 [SLCO1A2] (non-selective; human)